L-Cysteinyl-tRNA(Cys)
KEGG compound C03125

Properties:
  Formula: C18H26N6O11PSR(C5H8O6PR)n

Reactions:
  ATP + L-Cysteine + tRNA(Cys) <=> AMP + Diphosphate + L-Cysteinyl-tRNA(Cys) (R03650, EC 6.1.1.16)
  O-Phosphoseryl-tRNA(Cys) + Hydrogen sulfide <=> L-Cysteinyl-tRNA(Cys) + Orthophosphate (R08577, EC 2.5.1.73)

Pathways:
  Aminoacyl-tRNA biosynthesis (map00970)

Comment:
  Generic compound in reaction hierarchy

Cross-references:
  PubChem: 6018
